EC 2.7.1.179: kanosamine kinase

Class: Transferases (EC 2.-.-.-) > Transferring phosphorus-containing groups (EC 2.7.-.-) > Phosphotransferases with an alcohol group as acceptor (EC 2.7.1.-)
Reaction catalysed:
- kanosamine + ATP = D-kanosamine 6-phosphate + ADP + H(+)
Rhea reactions: kanosamine + ATP = D-kanosamine 6-phosphate + ADP + H(+) (RHEA:35751)
Comments:
- The enzyme from the bacterium Amycolatopsis mediterranei is specific for kanosamine.
Pathways recorded on its proteins:
- Antibiotic biosynthesis; rifamycin B biosynthesis (1)

Swiss-Prot proteins (1 in 1 organisms):
- Amycolatopsis mediterranei (strain S699) (Nocardia mediterranei): rifN (G0FS68)
